A lipid-related gene of Arabidopsis thaliana (LIPID MAPS Proteome Database).

EC Number: 5.3.3.2
Catalytic Activity: Isopentenyl diphosphate = dimethylallyl diphosphate.
Cofactor: Name=Mg(2+); Xref=ChEBI:CHEBI:18420; Evidence={ECO:0000250}; Note=Binds 1 Mg(2+) ion per subunit. {ECO:0000250};
Function: Catalyzes the 1,3-allylic rearrangement of the homoallylic substrate isopentenyl (IPP) to its highly electrophilic allylic isomer, dimethylallyl diphosphate (DMAPP). {ECO:0000250}.
Pathway: Isoprenoid biosynthesis; dimethylallyl diphosphate biosynthesis; dimethylallyl diphosphate from isopentenyl diphosphate: step 1/1.
Pathway: Porphyrin-containing compound metabolism; chlorophyll biosynthesis.
Similarity: Belongs to the IPP isomerase type 1 family. {ECO:0000305}.
Similarity: Contains 1 nudix hydrolase domain. {ECO:0000255 PROSITE-ProRule:PRU00794}.
Subcellular Location: Plastid, chloroplast {ECO:0000305}.
KEGG pathways: Terpenoid backbone biosynthesis
Reactome pathways: Cholesterol biosynthesis
GO function: hydrolase activity (IEA); isopentenyl-diphosphate delta-isomerase activity (IMP); metal ion binding (IEA)
GO process: chlorophyll biosynthetic process (IEA); dimethylallyl diphosphate biosynthetic process (IEA); isopentenyl diphosphate biosynthetic process (IMP); photosynthesis (IEA)
GO component: chloroplast (IDA); cytosol (IDA); plastid (IDA)
Domains: Isopentenyl-diphosphate delta-isomerase, type 1; NUDIX hydrolase domain; NUDIX hydrolase domain-like

Together, these records describe IPP1, Isopentenyl-diphosphate Delta-isomerase I (Arabidopsis thaliana).